# ALPK3 (alpha kinase 3)

Organism: Homo sapiens
Source: PhosphoSitePlus kinase-substrate dataset
Notation: residue and position, then seven residues on each side, with modifiable residues in lower case

Substrates (1):
- TIFA (TRAF interacting protein with forkhead associated domain): T177 SSQSSSPtEMDENES (in vitro); T9 tSFEDADtEEtVTCL (in vitro)
